# SP2
Type: protein
Organism: Homo sapiens
Identifier: Q02086
Protein name: Transcription factor Sp2

Targets:
SP2 up-regulates the activity of IRF1 by binding. PMID 19482358
SP2 represses the expression of PCYT1A by transcriptional regulation. PMID 10744779